# Dyrk1a (dual specificity tyrosine phosphorylation regulated kinase 1A)

Organism: Rattus norvegicus
Source: PhosphoSitePlus regulatory sites

Modified sites with a known effect (2):
- Y319 phosphorylation: CQLGQRIyQYIQSRF | domain Pkinase | function: enzymatic activity, induced | PMID 8631952
- Y321 phosphorylation: LGQRIYQyIQSRFYR | domain Pkinase | function: enzymatic activity, induced | PMID 11672423; 12604362; 8631952

Protein type: EC 2.7.12.2; KINASE; Kinase, protein; Protein kinase, CMGC; Protein kinase, dual-specificity (non-receptor)
UniProt: Q63470
